Organism: Homo sapiens

Regulation collected from pathway and interaction resources:
E2F1 (Transcription factor E2F1) regulates transcription of [this gene product] [TransmiR; PMID 19034270]
EGR1 (Early growth response protein 1) induces transcription of [this gene product] [TransmiR; PMID 23945289]
ESR1 (Estrogen receptor) induces transcription of [this gene product] [TransmiR; PMID 19706389]
MAX (Protein max) induces transcription of [this gene product] [TransmiR; PMID 20080637]
MITF (Microphthalmia-associated transcription factor) regulates transcription of [this gene product] [TransmiR; PMID 19056895]
MYC (Myc proto-oncogene protein) represses transcription of [this gene product] [TransmiR; PMID 20878079]
MYCN (N-myc proto-oncogene protein) induces transcription of [this gene product] [TransmiR; PMID 20080637]
RUNX1 (Runt-related transcription factor 1) represses transcription of [this gene product] [TransmiR; PMID 17589498]

Target: hsa-miR-20b*
Identifier: MIMAT0004752